Events in order:
1. Key event: Weakened, Colony [population level]
2. Adverse outcome: Death/Failure, Colony [population level]

Causal links:
- Weakened, Colony -> Death/Failure, Colony (adjacent)

Name: Queen egg-laying decrease leads to colony loss/failure
Adverse outcome pathway 185, AOP-Wiki. Short name: Queen egg-laying to colony loss/failure